A drug

Properties
Formula: C42H78N2O14
Exact mass: 834.5453
Mol weight: 835.07

Efficacy
Antibacterial, Protein biosynthesis inhibitor

Targets
50S ribosomal subunit

Pathways of the targets
Ribosome (ko03010)

Class
Antibacterial
DG01551  Macrolide antibiotic
DG01874  14-membered ring macrolide antibiotic

Name of this drug: Dirithromycin (USP/INN)
KEGG drug D03865
Also called: Dynabac (TN)

Classification
Anatomical Therapeutic Chemical (ATC) classification > J ANTIINFECTIVES FOR SYSTEMIC USE > J01 ANTIBACTERIALS FOR SYSTEMIC USE > J01F MACROLIDES, LINCOSAMIDES AND STREPTOGRAMINS > J01FA Macrolides > J01FA13 Dirithromycin
Drug groups > Antibacterial > DG01551  Macrolide antibiotic > DG01874  14-membered ring macrolide antibiotic
Antimicrobials > Antibacterials > Protein biosynthesis inhibitor > Macrolide
Antimicrobials abbreviations > Antibacterials > Protein biosynthesis inhibitor > Macrolide

Comment
ATC code: J01FA13

Cross-references
CAS: 62013-04-1
PubChem: 47205894
ChEBI: 474014
PDB-CCD: DI0[PDBj]
LigandBox: D03865
J-GLOBAL: J227.996G
